Organism: Escherichia coli (strain ATCC 8739 / DSM 1576 / NBRC 3972 / NCIMB 8545 / WDCM 00012 / Crooks)

Sub-pathway: D-glucose from alpha,alpha-trehalose
Step 1 of 1: Cytoplasmic trehalase, gene treF (EcolC_0198), UniProt B1J0B4, EC 3.2.1.28
  alpha,alpha-trehalose + H2O = alpha-D-glucose + beta-D-glucose [RHEA:32675]
  Location: Cytoplasm
  Function: Hydrolyzes trehalose to glucose. Could be involved, in cells returning to low osmolarity conditions, in the utilization of the accumulated cytoplasmic trehalose, which was synthesized in response to high osmolarity.
  Evidence for the pathway: by sequence model

Pathway: trehalose degradation (glycan degradation) in Escherichia coli (strain ATCC 8739 / DSM 1576 / NBRC 3972 / NCIMB 8545 / WDCM 00012 / Crooks).
